Pathway figure: Biological mechanism of SiO32− treating iDCM
Paper: Silicate-based therapy for inflammatory dilated cardiomyopathy by inhibiting the vicious cycle of immune inflammation via FOXO signaling. Ping Sun, et al. Sci Adv. 2025 Apr 11;11(15). PMC11980853, F10
Candidate Homo sapiens genes, from OCR of the figure and alias matching: IL1A, IL1B, SEMA6A, FOXO1, FOXO3, FOXO4, FOXO6, IL17A, CD4, SPINK5, BNIP3L

Caption: SiO32− modulated multicellular differentiation and interactions via the FOXO signaling pathway. SiO32− activated the FOXO1 signaling pathway in CD4+ T cells, leading to a significant reduction in their differentiation into TH17 cells. Concurrently, CS promotes FOXO3 expression in neutrophils and fibroblasts, thereby inhibiting their differentiation into NETs and myofibroblasts, respectively. This comprehensive, multicellular regulatory mechanism disrupts the harmful interactions between CD4+ T/TH17 cells and neutrophils/fibroblasts, breaking the vicious cycle of myocardial inflammation and blocking the progression of fibrotic lesions post-iDCM. This figure was created with FigDraw
